Caption: Schematic representation of defense priming: (a) a picture depicting induced systemic resistance (ISR), which is induced by plant growth-promoting rhizobacteria that provide resistance to biotic stresses, and systemic acquired resistance (SAR), which is induced by phytopathogens that provide resistance to biotic and abiotic stresses; (b) a flowchart showing signal transduction pathway of ISR that are followed by jasmonate (JA) and ethylene (ET) plant hormones, which are encoded by the jar1 and etr1 genes, respectively, whereas SAR is followed by salicylic acid (SA), which is encoded by the sid1 and sid2 genes.
Paper: Rhizosphere Signaling: Insights into Plant–Rhizomicrobiome Interactions for Sustainable Agronomy. Fatima Jamil, et al. Microorganisms. 2022 May;10(5):899. PMC9147336, F6
Pathway figure: Rhizosphere Signaling: Insights into Plant–Rhizomicrobiome Interactions for Sustainable Agronomy
